Complex: Hop2p/Mnd1p complex
Organism: Saccharomyces cerevisiae S288C
Source: CYC2008 curated catalogue

Subunits:
- HOP2
- MND1

Method: Affinity Capture-Western
References: PMID 11940665